a (2E)-4-methylpent-2-enoyl-[acp] (cpd48516) in ModelSEED biochemistry

formula C20H34N3O9PR2S, charge 0; SMILES *[NH2+][C@@H](COP(=O)([O-])OCC(C)(C)[C@@H](O)C(=O)NCCC(=O)NCCSC(=O)/C=C/C(C)C)C(*)=O

MetaCyc 4-Methylpent-2-enoyl-ACP

Formed in:
- NAD + a 5-methylhexanoyl-[acp] <=> NADH + H+ + a (2E)-4-methylpent-2-enoyl-[acp] (rxn57562)
- NADP + a 5-methylhexanoyl-[acp] <=> NADPH + H+ + a (2E)-4-methylpent-2-enoyl-[acp] (rxn57842)
- a (3R)-3-hydroxy-4-methylpentanoyl-[acp] <=> H2O + a (2E)-4-methylpent-2-enoyl-[acp] (rxn58177)